Reaction: H(+) (MNXM1) [side 1] + ADP (MNXM40333) [side 1] + Oligopeptide (MNXM96973) [side 1] + phosphate (MNXM9) [side 1] = ATP (MNXM3) [side 1] + Oligopeptide (MNXM96973) [side 2] + H2O (WATER) [side 1]
Mass and charge balanced. Transport between compartments.
Compounds:
- H(+) (MNXM1; mnx:PROTON), H, charge 1, SMILES [H+]
- ADP (MNXM40333; chebi:456216), C10H12N5O10P2, charge -3, SMILES NC1=NC=NC2=C1N=CN2[C@@H]1O[C@H](COP(=O)([O-])OP(=O)([O-])[O-])[C@@H](O)[C@H]1O
- Oligopeptide (MNXM96973; keggC:C00098), C4H6N2O3*2, charge 0, SMILES [*]C(N)C(=O)NC([*])C(=O)O
- phosphate (MNXM9; chebi:43474), HO4P, charge -2, SMILES [H]OP(=O)([O-])[O-]
- ATP (MNXM3; chebi:30616), C10H12N5O13P3, charge -4, SMILES NC1=NC=NC2=C1N=CN2[C@@H]1O[C@H](COP(=O)([O-])OP(=O)([O-])OP(=O)([O-])[O-])[C@@H](O)[C@H]1O
- H2O (WATER; mnx:WATER), H2O, charge 0, SMILES [H]O[H]

The same reaction in each source database:
- MetaCyc: an oligopeptide [outside] + H2O [inside] + ATP [inside] => an oligopeptide [inside] + phosphate [inside] + ADP [inside] + H+ [inside]
- ModelSEED: H2O [inside] + ATP [inside] + OLIGOPEPTIDES [outside] = ADP [inside] + Phosphate [inside] + H+ [inside] + OLIGOPEPTIDES [inside]

Names: oligopeptide-transporting ATPase; 3.6.3.23-RXN.ce; ATP phosphohydrolase (oligopeptide-importing); oligopeptide permease; ABC-type oligopeptide transporter
EC numbers: 3.6.3.23 (Transferred entry: 7.4.2.6); 7.4.2.6 (ABC-type oligopeptide transporter)
Source identifiers: MetaCyc 3.6.3.23-RXN, ModelSEED rxn18586
MetaNetX MNXR115562
